Pathway: GMP biosynthesis
Organism: Marinomonas sp. (strain MWYL1)

Class: Purine metabolism

Sub-pathway: GMP from XMP (L-Gln route)
Step 1 of 1: GMP synthase [glutamine-hydrolyzing], gene guaA (Mmwyl1_4147), UniProt A6W2W4, EC 6.3.5.2
  XMP + L-glutamine + ATP + H2O = GMP + L-glutamate + AMP + diphosphate + 2 H(+) [RHEA:11680]
  Function: Catalyzes the synthesis of GMP from XMP.
  Evidence for the pathway: by sequence model
